A biochemical reaction

## Equation
3',5'-Cyclic AMP + H2O <=> 3',5'-Cyclic IMP + Ammonia

## Compounds
H2O (C00001, H2O)
Ammonia (C00014, NH3)
3',5'-Cyclic AMP (C00575, C10H12N5O6P)
3',5'-Cyclic IMP (C00943, C10H11N4O7P)

## Substrate-product pairs
3',5'-Cyclic AMP / 3',5'-Cyclic IMP (RC00477)

The reaction described above: 3',5'-cyclic AMP aminohydrolase
KEGG reaction R11619

## Enzymes
cAMP deaminase (EC 3.5.4.46)

## Orthologs
cAMP deaminase (cadD, K21589)

## Cross-references
RHEA: 22911
